Signaling pathways related to RUNX3
RUNX family: Oncogenes or tumor suppressors. Beatriz Andrea Otálora-Otálora, et al. Oncol Rep. 2019 Jul;42(1):3-19. PMC6549079, Figure 5

Signaling pathways related to RUNX3. RUNX3 has been involved with TGF-β pathway. Figure adapted from , and in reference (). RUNX, runt-related transcription factor.

Text mining of the figure suggests these Homo sapiens genes: TCF4, CTNNB1, SMAD4, HDAC4, BRD2, SMAD3, RUNX3
